Organism: Homo sapiens

Regulation collected from pathway and interaction resources:
- SRC (Proto-oncogene tyrosine-protein kinase Src) acts on [this gene product] [HPRD, PhosphoPoint, SPIKE; PMID 11877451, 16189514]
- CSNK2A1 (Casein kinase II subunit alpha) acts on [this gene product] [HPRD, PhosphoPoint; PMID 11877451]
- MAP2K7 (Dual specificity mitogen-activated protein kinase kinase 7) acts on [this gene product] [HPRD, PhosphoPoint, SPIKE; PMID 16169070]
- Binding partners, no direction known: AP3B1 [HPRD, SPIKE; PMID 11877451, 16189514]; ARRB1 [HINT, SPIKE; PMID 17353931, 17620599, 17145710]; CAPNS1 [HPRD, SPIKE; PMID 16169070]; DVL2 [HPRD, SPIKE; PMID 16189514, 16713569]; FSHR [HPRD, NetPath; PMID 12850288]; GNMT [HPRD, SPIKE; PMID 16189514]; RCOR2 [HPRD, SPIKE; PMID 16169070]; RNASE6 [HPRD, SPIKE; PMID 16169070]; ZNF496 [HPRD, HuRI, InnateDB, IntAct, SPIKE; PMID 16189514, 25416956, 32814053]

Intercellular roles and location: intracellular
NetPath pathways: Follicle-stimulating hormone (FSH)

Target: ARR3
Identifier: P36575
Protein name: Arrestin-C